Ergotamine (cpd04714) in ModelSEED biochemistry

formula C33H35N5O5, charge 0, mass 581.0; SMILES CN1C[C@H](C(=O)N[C@]2(C)O[C@@]3(O)[C@@H]4CCCN4C(=O)[C@H](Cc4ccccc4)N3C2=O)C=C2c3cccc4[nH]cc(c34)C[C@H]21; InChIKey XCGSFFUVFURLIX-VFGNJEKYSA-N

Synonyms: ergopeptine; ergotamin

KEGG C07544; MetaCyc CPD-12363

Formed in:
- L-Alanine + L-Phenylalanine + H+ + L-Proline + Lysergic acid + Acceptor <=> 3 H2O + Ergotamine + Donor-H2 (rxn45262)
Consumed in:
- 3 H2O + 2 H+ + Ergotamine => L-Alanine + L-Phenylalanine + L-Proline + Lysergic acid (rxn21781)